Type: complex
Organism: Homo sapiens

Targets:
[this complex] up-regulates DNA_repair (phenotype) (indirect). PMID 10542278

Regulator: ERCC4/ERCC1
Identifier: SIGNOR-C50
Members: ERCC1, ERCC4